IMP biosynthesis via de novo pathway in Clostridium botulinum (strain Kyoto / Type A2)

Class: Purine metabolism

Sub-pathway: 5-amino-1-(5-phospho-D-ribosyl)imidazole from N(2)-formyl-N(1)-(5-phospho-D-ribosyl)glycinamide
Step 2 of 2: Phosphoribosylformylglycinamidine cyclo-ligase, gene purM (CLM_3272), UniProt C1FV78, EC 6.3.3.1
  2-formamido-N(1)-(5-O-phospho-beta-D-ribosyl)acetamidine + ATP = 5-amino-1-(5-phospho-beta-D-ribosyl)imidazole + ADP + phosphate + H(+) [RHEA:23032]
  Location: Cytoplasm
  Evidence for the pathway: by sequence model

Sub-pathway: 5-amino-1-(5-phospho-D-ribosyl)imidazole-4-carboxamide from 5-amino-1-(5-phospho-D-ribosyl)imidazole-4-carboxylate
Step 1 of 2: Phosphoribosylaminoimidazole-succinocarboxamide synthase, gene purC (CLM_3274), UniProt C1FV80, EC 6.3.2.6
  5-amino-1-(5-phospho-D-ribosyl)imidazole-4-carboxylate + L-aspartate + ATP = (2S)-2-[5-amino-1-(5-phospho-beta-D-ribosyl)imidazole-4-carboxamido]succinate + ADP + phosphate + 2 H(+) [RHEA:22628]
  Evidence for the pathway: by sequence model

Sub-pathway: 5-formamido-1-(5-phospho-D-ribosyl)imidazole-4-carboxamide from 5-amino-1-(5-phospho-D-ribosyl)imidazole-4-carboxamide (10-formyl THF route)
Step 1 of 1: Bifunctional purine biosynthesis protein PurH, gene purH (CLM_3270), UniProt C1FV76, EC 2.1.2.3, 3.5.4.10
  (6R)-10-formyltetrahydrofolate + 5-amino-1-(5-phospho-beta-D-ribosyl)imidazole-4-carboxamide = 5-formamido-1-(5-phospho-D-ribosyl)imidazole-4-carboxamide + (6S)-5,6,7,8-tetrahydrofolate [RHEA:22192]
  IMP + H2O = 5-formamido-1-(5-phospho-D-ribosyl)imidazole-4-carboxamide [RHEA:18445]
  Evidence for the pathway: by sequence model

Sub-pathway: IMP from 5-formamido-1-(5-phospho-D-ribosyl)imidazole-4-carboxamide
Step 1 of 1: Bifunctional purine biosynthesis protein PurH, gene purH (CLM_3270), UniProt C1FV76, EC 2.1.2.3, 3.5.4.10
  (6R)-10-formyltetrahydrofolate + 5-amino-1-(5-phospho-beta-D-ribosyl)imidazole-4-carboxamide = 5-formamido-1-(5-phospho-D-ribosyl)imidazole-4-carboxamide + (6S)-5,6,7,8-tetrahydrofolate [RHEA:22192]
  IMP + H2O = 5-formamido-1-(5-phospho-D-ribosyl)imidazole-4-carboxamide [RHEA:18445]
  Evidence for the pathway: by sequence model
